Regulated operon: ytsP
Species: Bacillus subtilis 168
Database: DBTBS 4.1

Genes
Genes Synonyms Direction Genome position Function COG ID
ytsP
+ 3033167..3033658 COG1956T

Operon evidence: Genome analysis; upstream and downstream gene are on the opposite strand
Reference: Lapidus A, et al. (1997), Genbank AF008220

Promoters

No Data

Terminator

Terminator sequence Absolute position Position from stop codon Free energy [kcal/mol] Downstream of
TAAAAGCCCAAAACTGATATCGTTTTGGGCTTTTTTTATTTTATT
     >>>>>>>>>       <<<<<<<<<
3033666..3033690
8..32
-15.4
ytsP
